A mathematical model

917. RXN-14479: CPD-15358 + WATER => 2 N-23-DIHYDROXYBENZOYL-L-SERINE + PROTON
918. RXN-14515: CPD-15382 <=> BETA-D-FRUCTOSE
919. RXN-14693: D-Glucopyranuronate <=> CPD-15530
920. RXN-14715: PROTON + NADPH + CPD-15566 => NADP + CPD-15567
921. RXN-14727: WATER + PROPIONAMIDE => AMMONIUM + PROPIONATE
922. RXN-14728: WATER + ACETAMIDE => ACET + AMMONIUM
923. RXN-14730: CPD-15586 <=> AMMONIUM + 2-KETO-3-DEOXY-6-P-GLUCONATE
924. RXN-14774: CPD-15667 + CO-A => CPD-15668 + ACETYL-COA
925. RXN-14776: CPD-15654 + PROTON + NADPH => NADP + CPD-15655
926. RXN-14788: CPD-15676 + CO-A => CPD-15677 + ACETYL-COA
927. RXN-14790: CPD-15661 + PROTON + NADPH => NADP + CPD-15655
928. RXN-14793: CPD-15678 + CO-A => ACETYL-COA + CPD-15663
929. RXN-14799: CO-A + CPD-15687 => ACETYL-COA + CPD-15688
930. RXN-14803: CPD-15691 + CO-A => ACETYL-COA + CPD-15692
931. RXN-14812: CPD-15709 <=> FRUCTOSE-6P
932. RXN-14814: ATP + PROTON + L-ASPARTATE => PPI + CPD0-915
933. RXN-14815: MANNOSE-6P <=> CPD-15711
934. RXN-14816: CPD-1241 <=> CPD-15712
935. RXN-14882: CPD-15818 <=> RIBOSE
936. RXN-14903: ETR-Quinones + PRO <=> ETR-Quinols + PROTON + L-DELTA1-PYRROLINE_5-CARBOXYLATE
937. RXN-14904: CPD-10330 <=> CPD0-1108
938. RXN-14970: ETR-Quinols + FUM => ETR-Quinones + SUC
939. RXN-14986: CPD-1130 + NAD => CPD-3618 + CARBON-DIOXIDE + NADH
940. RXN-14997: CPD-15318 <=> CPD-15895
941. RXN-15035: CPD-8355 + WATER => L-1-GLYCEROPHOSPHORYLETHANOL-AMINE + PROTON + OLEATE-CPD
942. RXN-15043: OLEOYL-COA + L-1-LYSOPHOSPHATIDATE <=> CPD-8268 + CO-A
943. RXN-15044: OLEOYL-COA + DIHYDROXY-ACETONE-PHOSPHATE => CPD-15924 + CO-A
944. RXN-15045: OLEOYL-COA + GLYCEROL-3P <=> CO-A + L-1-LYSOPHOSPHATIDATE
945. RXN-15046: PROTON + NADPH + CPD-15924 => NADP + L-1-LYSOPHOSPHATIDATE
946. RXN-15065: WATER + 1-2-DIPALMITOYLPHOSPHATIDYLCHOLINE => PALMITATE + PROTON + CPD-8343
947. RXN-15067: WATER + CPD-8291 => CPD-8355 + PROTON + OLEATE-CPD
948. RXN-15068: CPD-8268 + WATER => PROTON + OLEATE-CPD + L-1-LYSOPHOSPHATIDATE
949. RXN-15121: CPD-15056 <=> CPD-16013
950. RXN-15122: THR <=> WATER + PROTON + CPD-15056
951. RXN-15123: WATER + PROTON + CPD-16013 <=> 2-OXOBUTANOATE + AMMONIUM
952. RXN-15124: 2-AMINOACRYLATE <=> CPD-16015
953. RXN-15125: SER <=> WATER + 2-AMINOACRYLATE
954. RXN-15127: WATER + CPD-16015 => PYRUVATE + AMMONIUM
955. RXN-15131: L-CYSTATHIONINE => HOMO-CYS + 2-AMINOACRYLATE
956. RXN-15137: CPD-13717 <=> SELENOHOMOCYSTEINE + 2-AMINOACRYLATE
957. RXN-15139: ADENINE + CPD-12377 <=> PROTON + CPD0-2461
958. RXN-15261: WATER + PROTON + CPD0-1718 => CPD-16458 + AMMONIUM
959. RXN-15289: WATER + LUTEOLIN-7-O-BETA-D-GLUCURONOSYL-1-2 => CPD-12521 + LUTEOLIN-7-O-BETA-D-DIGLUCURONIDE
960. RXN-15291: WATER + LUTEOLIN-7-O-BETA-D-GLUCURONIDE => CPD-12521 + PROTON + 5734-TETRAHYDROXYFLAVONE
961. RXN-15313: CPD0-1123 => PYRUVATE + N-ACETYL-D-MANNOSAMINE
962. RXN-15341: FMNH2 + OXYGEN-MOLECULE + CPD0-1958 <=> WATER + 2 PROTON + CPD-16549 + SO3 + FMN
963. RXN-15345: CPD-15318 <=> CPD-16551
964. RXN-15346: CPD-16551 <=> CPD-15895
965. RXN-15348: OXIDIZED-GLUTATHIONE + HS <=> CPD-11281 + GLUTATHIONE
966. RXN-15378: CPD-9612 + SUC <=> FUM + CPD-15301
967. RXN-15513: 2-PG <=> G3P
968. RXN-161: BUTANAL + NADH + PROTON => NAD + BUTANOL
969. RXN-1685: ATP + ALPHA-GLUCOSE => PROTON + GLC-6-P + ADP
970. RXN-2141: WATER + ALPHA-MALTOSE => 2 ALPHA-GLUCOSE
971. RXN-22: CANAVANINOSUCCINATE => CANAVANINE + FUM
972. RXN-2881: THF + FORMALDEHYDE <=> WATER + METHYLENE-THF
973. RXN-2901: 2-KETOGLUTARATE + B-ALANINE <=> GLT + MALONATE-S-ALD
974. RXN-2961: S-HYDROXYMETHYLGLUTATHIONE <=> FORMALDEHYDE + GLUTATHIONE
975. RXN-3521: 2 ASCORBATE + HYDROGEN-PEROXIDE + 2 PROTON => 2 CPD-318 + 2 WATER
976. RXN-3523: 2 CPD-318 <=> L-DEHYDRO-ASCORBATE + ASCORBATE + PROTON
977. RXN-3641: 3-KETO-ADIPYL-COA + CO-A => ACETYL-COA + SUC-COA
978. RXN-37: WATER + CPD-30 + NAD => NADH + 2 PROTON + CPD-35
979. RXN-4821: WATER + PROTON + DELTA1-PIPERIDEINE-2-6-DICARBOXYLATE <=> L-ALPHA-AMINO-EPSILON-KETO-PIMELATE
980. RXN-5061: METHYLENE-THF + 2 PROTON + 2 Reduced-ferredoxins => 5-METHYL-THF + 2 Oxidized-ferredoxins
981. RXN-5341: WATER + LINAMARIN => GLC + 2-HYDROXY-2-METHYLPROPANENITRILE
982. RXN-5424: NAD + INDOLE-3-GLYCOL => 3-INDOLYLGLYCOLALDEHYDE + NADH + PROTON
983. RXN-5721: 2-AMINO-3-3-OXOPROP-2-ENYL-BUT-2-ENEDI <=> WATER + QUINOLINATE
984. RXN-5822: NADP + WATER => NAD + Pi
985. RXN-5841: WATER + NICOTINAMIDE_NUCLEOTIDE => Pi + NICOTINAMIDE_RIBOSE
986. RXN-5901: ACETOACETYL-COA + PROTON + NADPH => NADP + CPD-650
987. RXN-6182: GLC-6-P <=> FRUCTOSE-6P
988. RXN-6261: CPD-691 + ATP + R-1-AMINOPROPAN-2-YL-PHOSPHATE => PROTON + Pi + ADENOSYLCOBINAMIDE-P + ADP
989. RXN-6268: BETAINE-ALDEHYDE-HYDRATE <=> WATER + BETAINE_ALDEHYDE
990. RXN-6383: 3-HYDROXY-PROPIONYL-COA => WATER + ACRYLYL-COA
991. RXN-6622: CYS-GLY + WATER => GLY + CYS
992. RXN-7253: WATER + CPD-6746 => MYO-INOSITOL + Pi
993. RXN-7561: L-ORNITHINE + SUC-COA => N2-SUCCINYLORNITHINE + PROTON + CO-A
994. RXN-7567: WATER + INDOLEYL-CPD <=> CPD-237
995. RXN-7607: WATER + IMP => Pi + INOSINE
996. RXN-7609: WATER + GMP => GUANOSINE + Pi
997. RXN-7614: ATP + CO-A + O-SUCCINYLBENZOATE => Pi + CPD-6972 + ADP
998. RXN-7643: 2-KETO-ISOVALERATE + PROTON <=> CARBON-DIOXIDE + CPD-7000
999. RXN-7644: NAD + SORBITOL <=> NADH + PROTON + CPD-15382
1000. RXN-7657: NAD + ISOBUTANOL <=> NADH + PROTON + CPD-7000
1001. RXN-7682: HYPOXANTHINE + WATER + NAD <=> NADH + PROTON + XANTHINE
1002. RXN-7693: NAD + CPD-7032 <=> CPD-7031 + NADH + PROTON
1003. RXN-7694: CPD-7033 + NAD => NADH + PROTON + METHYLBUT-CPD
1004. RXN-7700: CPD-7035 + NAD => NADH + PROTON + PHENYLACETALDEHYDE
1005. RXN-7706: CPD-7037 + NAD => NADH + PROTON + CPD-7036
1006. RXN-7774: 2-KETOGLUTARATE + PROTON <=> CARBON-DIOXIDE + SUCC-S-ALD
1007. RXN-7800: PROTON + CPD-7100 <=> CARBON-DIOXIDE + 2K-4CH3-PENTANOATE
1008. RXN-7913: ATP + DCMP <=> DCDP + ADP
1009. RXN-7929: 3S-CITRYL-COA => OXALACETIC_ACID + ACETYL-COA
1010. RXN-7931: CPD-7221 <=> CPD-7222
1011. RXN-7933: WATER + CPD-7224 => ACET + L-CITRULLINE
1012. RXN-7938: WATER + PROPIONYL-COA => PROTON + CO-A + PROPIONATE
1013. RXN-7967-(NADP): NADP + QUINATE => DEHYDROQUINATE + PROTON + NADPH
1014. RXN-7968-(NAD): 3-DEHYDRO-SHIKIMATE + NADH + PROTON => SHIKIMATE + NAD
1015. RXN-8001: WATER + 2 NAD + HISTIDINOL => 2 NADH + 3 PROTON + HIS
1016. RXN-8036: WATER + CPD-7417 => CPD-7418 + GLC
1017. RXN-8037: CPD-7418 + PROTON <=> WATER + COUMARIN
1018. RXN-8281: CPD-458 + 4-METHYL-MYO-INOSITOL => MYO-INOSITOL + CPD-8058
1019. RXN-8315: PROTON + SO3 <=> HSO3
1020. RXN-8340: GTP <=> PPI + PRECURSOR-Z
1021. RXN-8344: ATP + CPD-4 + PROTON <=> CPD-8122 + PPI
1022. RXN-8348: CPD-3 + PROTON + CPD-8122 <=> AMP + WATER + CPD-8123
1023. RXN-8447: PROTON + 2-AMINO-3-OXO-4-PHOSPHONOOXYBUTYRATE <=> 1-AMINO-PROPAN-2-ONE-3-PHOSPHATE + CARBON-DIOXIDE
1024. RXN-8505: FADH2 + 4-HYDROXYPHENYLACETATE + OXYGEN-MOLECULE => FAD + WATER + PROTON + CPD-782
1025. RXN-8631: FRU1P => GLYCERALD + DIHYDROXY-ACETONE-PHOSPHATE
1026. RXN-8635: HYDROGEN-PEROXIDE + CPD-8653 <=> 2 WATER + CPD-8890
1027. RXN-8641: NAD + CPD-8891 => NADH + CPD-358 + PROTON
1028. RXN-8642: OXALO-SUCCINATE + PROTON => 2-KETOGLUTARATE + CARBON-DIOXIDE
1029. RXN-8654: LIPOIC-ACID + ATP + PROTON <=> PPI + LIPOYL-AMP
1030. RXN-8665: OXYGEN-MOLECULE + TRP => N-FORMYLKYNURENINE
1031. RXN-8675: CPD-9038 + S-ADENOSYLMETHIONINE => DIHYDROSIROHYDROCHLORIN + ADENOSYL-HOMO-CYS
1032. RXN-8743: WATER + CPD-8973 => 2 PROTON + P-NITROPHENOL + CPD-8974
1033. RXN-8746: WATER + PARAOXON => 2 PROTON + DIETHYLPHOSPHATE + P-NITROPHENOL
1034. RXN-8748: CPD-8978 + WATER => ETOH + Pi
1035. RXN-8770: WATER + ADENOSYLCOBALAMIN-5-P => ADENOSYLCOBALAMIN + Pi
1036. RXN-8771: FMNH2 + OXYGEN-MOLECULE => DIMETHYLBENZIMIDAZOLE + CPD-15999 + ERYTHROSE-4P
1037. RXN-8783: WATER + L-GULONO-1-4-LACTONE => PROTON + L-GULONATE
1038. RXN-8784: CPD-329 <=> ASCORBATE + PROTON
1039. RXN-8797: NADP + WATER + MG-PROTOPORPHYRIN-MONOMETHYL-ESTER => 13-HYDROXY-MAGNESIUM-PROTOPORP + PROTON + NADPH
1040. RXN-8799: NADP + 131-OXO-MAGNESIUM-PROTOPORPHYRIN-IX-13-M <=> 2 PROTON + NADPH + DIVINYL-PROTOCHLOROPHYLLIDE-A
1041. RXN-8891: NADP + SUCC-S-ALD + CO-A => PROTON + NADPH + SUC-COA
1042. RXN-8899: WATER + 2-AMINOACRYLATE <=> PYRUVATE + AMMONIUM
1043. RXN-8968: ATP + PROTON + 3-HYDROXY-PROPIONATE + NADPH + CO-A => AMP + NADP + WATER + PPI + PROPIONYL-COA
1044. RXN-8975: CPD-9646 + C3 => C4 + UMP
1045. RXN-8976: C4 + UDP-N-ACETYL-D-GLUCOSAMINE => UDP + PROTON + CPD-7695
1046. RXN-8991: WATER + CPD-9451 => 2-D-THREO-HYDROXY-3-CARBOXY-ISOCAPROATE
1047. RXN-8992: FARNESYL-PP + 5 DELTA3-ISOPENTENYL-PP => OCTAPRENYL-DIPHOSPHATE + 5 PPI
1048. RXN-8999: FARNESYL-PP + 8 DELTA3-ISOPENTENYL-PP => 8 PPI + UNDECAPRENYL-DIPHOSPHATE
1049. RXN-9: CARBAMOYL-P + L-CANALINE => Pi + O-UREIDOHOMOSERINE
1050. RXN-9025: Pi + Starch <=> GLC-1-P
1051. RXN-9086: ATP + 3-HYDROXY-PROPIONATE + CO-A => 3-HYDROXY-PROPIONYL-COA + AMP + PPI
1052. RXN-9087: NADP + PROPIONYL-COA => PROTON + NADPH + ACRYLYL-COA
1053. RXN-9157: CPD-9699 + GLUTATHIONE => CYS-GLY + CPD-9700
1054. RXN-9229: S-ADENOSYLMETHIONINE + CPD-9861 => CPD-9955 + PROTON + ADENOSYL-HOMO-CYS
1055. RXN-9237: S-ADENOSYLMETHIONINE + CPD-9873 => PROTON + ADENOSYL-HOMO-CYS + CPD-9958
1056. RXN-9310: CPD-9924 <=> PYRUVATE + CPD-9923
1057. RXN-9311: WATER + CPD-9925 => PROTON + DIHYDROXYNAPHTHOATE + CO-A
1058. RXN-9623: PALMITATE + ATP + CO-A => AMP + PALMITYL-COA + PPI
1059. RXN-9624: STEAROYL-COA + WATER => PROTON + CO-A + STEARIC_ACID
1060. RXN-9644: ATP + OLEATE-CPD + CO-A => AMP + PPI + OLEOYL-COA
1061. RXN-9673: ATP + LINOLEIC_ACID + CO-A => AMP + PPI + CPD-18
1062. RXN-9674: WATER + CPD-10277 => CPD-12699 + GLC
1063. RXN-9718: NAD + CO-A + ACETOIN <=> ACETALD + NADH + PROTON + ACETYL-COA
1064. RXN-9739: NADH + PROTON + DMSO => CPD-7670 + WATER + NAD
1065. RXN-982: PROTON + Red-Glutaredoxins + ARSENATE <=> Ox-Glutaredoxins + CPD-763 + WATER
1066. RXN-9868: WATER + CPD-10608 => PROTON + CPD-294
1067. RXN-9929: FUM + DI-H-OROTATE => OROTATE + SUC
1068. RXN-9939: SPERMINE + ACETYL-COA => N1-ACETYLSPERMINE + PROTON + CO-A
1069. RXN-9951: THREO-DS-ISO-CITRATE + NADP => OXALO-SUCCINATE + PROTON + NADPH
1070. RXN-9952: NADP + CPD-2961 => CARBON-DIOXIDE + NADPH + RIBULOSE-5P
1071. RXN-9990: CTP + CPD0-1123 => CMP-N-ACETYL-NEURAMINATE + PPI
1072. RXN-MG-PROTOPORPHYRIN-METHYLESTER-SYN: MG-PROTOPORPHYRIN + S-ADENOSYLMETHIONINE => MG-PROTOPORPHYRIN-MONOMETHYL-ESTER + ADENOSYL-HOMO-CYS
1073. RXN0-1382: FORMYL-COA + OXALATE <=> FORMATE + OXALYL-COA
1074. RXN0-1401: RIBOSE-15-BISPHOSPHATE + ATP <=> PRPP + ADP
1075. RXN0-1402: RIBOSE-1P + ATP <=> RIBOSE-15-BISPHOSPHATE + PROTON + ADP
1076. RXN0-1461: COPROPORPHYRINOGEN_III + 2 PROTON + OXYGEN-MOLECULE => 2 WATER + 2 CARBON-DIOXIDE + PROTOPORPHYRINOGEN
1077. RXN0-1483: 4 PROTON + 4 FE+2 + OXYGEN-MOLECULE => 2 WATER + 4 FE+3
1078. RXN0-1661: 3 WATER + ENTEROBACTIN => 3 N-23-DIHYDROXYBENZOYL-L-SERINE + 3 PROTON
1079. RXN0-1861: NAD + UDP-GLUCURONATE <=> CARBON-DIOXIDE + NADH + 5-BETA-L-THREO-PENTAPYRANOSYL-4-ULOSE-
1080. RXN0-1862: 10-FORMYL-THF + UDP-4-AMINO-4-DEOXY-L-ARABINOSE <=> THF + UDP-L-ARA4-FORMYL-N + PROTON
1081. RXN0-1863: GLT + 5-BETA-L-THREO-PENTAPYRANOSYL-4-ULOSE- => 2-KETOGLUTARATE + UDP-4-AMINO-4-DEOXY-L-ARABINOSE
1082. RXN0-2001: KDO2-LIPID-A + CPD0-1189 <=> CPD-9646 + L-ARA4N-MODIFIED-KDO2-LIPID-A
1083. RXN0-2042: PROTON + NADPH + OXYGEN-MOLECULE + CPD-207 => NADP + WATER + CPD0-2362
1084. RXN0-2044: NAD + 3-HYDROXYADIPYL-COA <=> NADH + PROTON + 3-KETO-ADIPYL-COA
1085. RXN0-2201: NADP + SER => PROTON + NADPH + 2-AMINOMALONATE-SEMIALDEHYDE
1086. RXN0-2301: ISOVALERYL-COA + ETF-Oxidized => ETF-Reduced + 3-METHYL-CROTONYL-COA
1087. RXN0-2361: ATP + UDP-N-ACETYLMURAMATE + L-ALA-GAMMA-D-GLU-DAP => UDP-AAGM-DIAMINOHEPTANEDIOATE + PROTON + Pi + ADP
1088. RXN0-2381: INDOLE-3-GLYCEROL-P <=> INDOLE + GAP
1089. RXN0-2382: INDOLE + SER <=> WATER + TRP
1090. RXN0-2441: CPD-225 + S-ADENOSYLMETHIONINE => MONOMETHYL-ESTER-OF-TRANS-ACONITATE + ADENOSYL-HOMO-CYS
1091. RXN0-262: PROTON + GTP + CPD-8123 <=> PPI + CPD-582
1092. RXN0-279: WATER + 3-SULFINOALANINE => L-ALPHA-ALANINE + PROTON + SO3
1093. RXN0-299: 2-KETOGLUTARATE + TAURINE + OXYGEN-MOLECULE => CARBON-DIOXIDE + PROTON + CPD-1772 + SUC + SO3
1094. RXN0-301: WATER + N-METHYLTRYPTOPHAN + OXYGEN-MOLECULE => HYDROGEN-PEROXIDE + FORMALDEHYDE + TRP
1095. RXN0-302: 2-PHOSPHO-4-CYTIDINE-5-DIPHOSPHO-2-C-MET <=> 2C-METH-D-ERYTHRITOL-CYCLODIPHOSPHATE + CMP
1096. RXN0-303: D-ALLOSE-6-PHOSPHATE <=> D-ALLULOSE-6-PHOSPHATE
1097. RXN0-304: D-ALLULOSE-6-PHOSPHATE <=> FRUCTOSE-6P
1098. RXN0-305: OH-PYR <=> TARTRONATE-S-ALD
1099. RXN0-313: FRUCTOSE-6P => DIHYDROXYACETONE + GAP
1100. RXN0-3521: CPD-9646 + UDP-L-ARA4-FORMYL-N <=> UDP + CPD0-888
1101. RXN0-3601: CARNITINE + GAMMA-BUTYROBETAINYL-COA <=> L-CARNITINYL-COA + GAMMA-BUTYROBETAINE
1102. RXN0-366: WATER + GUANOSINE => GUANINE + RIBOSE
1103. RXN0-383: WATER + CTP => PROTON + PPI + CMP
1104. RXN0-384: WATER + DATP => PROTON + PPI + DAMP
1105. RXN0-385: DGTP + WATER => PROTON + PPI + DGMP
1106. RXN0-3962: ACETALD + NADP + WATER => ACET + 2 PROTON + NADPH
1107. RXN0-4022: 3 PROTON + 2 NADPH + 7-CYANO-7-DEAZAGUANINE => 7-AMINOMETHYL-7-DEAZAGUANINE + 2 NADP
1108. RXN0-4301: D-SEDOHEPTULOSE-7-P <=> D-ALPHABETA-D-HEPTOSE-7-PHOSPHATE
1109. RXN0-4341: ATP + D-ALPHABETA-D-HEPTOSE-7-PHOSPHATE <=> D-BETA-D-HEPTOSE-17-DIPHOSPHATE + PROTON + ADP
1110. RXN0-4342: ATP + PROTON + D-BETA-D-HEPTOSE-1-P <=> PPI + ADP-D-GLYCERO-D-MANNO-HEPTOSE
1111. RXN0-4361: D-BETA-D-HEPTOSE-17-DIPHOSPHATE + WATER => Pi + D-BETA-D-HEPTOSE-1-P
1112. RXN0-4401: WATER + NADH => AMP + 2 PROTON + NMNH
1113. RXN0-4621: WATER + CPD0-882 + ATP <=> PROTON + CPD0-881 + ADP
1114. RXN0-5038: CAMP + WATER => AMP + PROTON
1115. RXN0-5061: CPD0-929 + ADP-L-GLYCERO-D-MANNO-HEPTOSE <=> CPD0-930 + PROTON + ADP
1116. RXN0-5101: PROTON + NADPH + N-ETHYLMALEIMIDE => NADP + CPD0-903
1117. RXN0-5107: WATER + TTP => PROTON + PPI + TMP
1118. RXN0-5114: WATER + 3-P-SERINE => Pi + SER
1119. RXN0-5116: ATP + L-RIBULOSE <=> PROTON + L-RIBULOSE-5-P + ADP
1120. RXN0-5118: KDO2-LIPID-A + ADP-L-GLYCERO-D-MANNO-HEPTOSE <=> PROTON + CPD0-929 + ADP
1121. RXN0-5120: CPD0-930 + UDP-GLUCOSE <=> UDP + CPD0-932 + PROTON
1122. RXN0-5121: CPD0-932 + ATP <=> PROTON + CPD0-933 + ADP
1123. RXN0-5122: CPD0-933 + ADP-L-GLYCERO-D-MANNO-HEPTOSE <=> CPD0-934 + PROTON + ADP
1124. RXN0-5123: CPD0-934 + ATP <=> CPD0-935 + PROTON + ADP
1125. RXN0-5124: CPD0-935 + UDP-GALACTOSE <=> CPD0-936 + UDP + PROTON
1126. RXN0-5125: CPD0-936 + UDP-GLUCOSE <=> UDP + PROTON + CPD0-937
1127. RXN0-5126: CPD0-937 + UDP-GLUCOSE <=> UDP + PROTON + CPD0-938
1128. RXN0-5127: ADP-L-GLYCERO-D-MANNO-HEPTOSE + CPD0-938 => CPD-21359 + PROTON + ADP
1129. RXN0-5181: WATER + 6 Starch => MALTOHEXAOSE
1130. RXN0-5182: Pi + MALTOTETRAOSE <=> GLC-1-P + MALTOTRIOSE
1131. RXN0-5183: WATER + MALTOTRIOSE => GLC + ALPHA-MALTOSE
1132. RXN0-5186: WATER + FRU1P <=> Pi + BETA-D-FRUCTOSE
1133. RXN0-5198: 2 WATER + AMMONIA + 6 Cytochromes-C552-Ox => 6 Cytochromes-C552-Red + NITRITE + 7 PROTON
1134. RXN0-5199: GUANOSINE + Pi <=> RIBOSE-1P + GUANINE
1135. RXN0-5214: WATER + L-ASCORBATE-6-PHOSPHATE => CPD-2343
1136. RXN0-5224: WATER + CARBON-DIOXIDE => PROTON + HCO3
1137. RXN0-5225: WATER + CPD0-1080 <=> CPD0-1082 + CPD0-1081
1138. RXN0-5226: WATER + CPD0-1081 => CPD0-882 + N-ACETYL-D-GLUCOSAMINE
1139. RXN0-5227: WATER + CPD0-1082 => D-ALANINE + L-ALA-GAMMA-D-GLU-DAP
1140. RXN0-5256: 2 PROTON + Menaquinones + HYDROGEN-MOLECULE => Menaquinols + 2 x_PROTON
1141. RXN0-5260: ETR-Quinones + GLYCEROL-3P <=> ETR-Quinols + DIHYDROXY-ACETONE-PHOSPHATE
1142. RXN0-5264: TRIMENTHLAMINE-N-O + PROTON + Menaquinols <=> WATER + Menaquinones + TRIMETHYLAMINE
1143. RXN0-5268: 8 PROTON + 2 Ubiquinols + OXYGEN-MOLECULE => 2 WATER + 8 PROTON_pumped + 2 Ubiquinones
1144. RXN0-5289: NADH + PROTON + TARTRONATE-S-ALD => GLYCERATE + NAD
1145. RXN0-5295: WATER + CPD-1162 => HYDROQUINONE + GLC-6-P
1146. RXN0-5297: WATER + CPD-1181 => CPD-173 + GLC-6-P
1147. RXN0-5298: CPD-10329 <=> CPD0-1107
1148. RXN0-5304: CPD0-1108 <=> CPD0-1110
1149. RXN0-5305: CPD0-1108 <=> CPD-15818
1150. RXN0-5306: RHAMNOSE <=> CPD0-1112
1151. RXN0-5359: 2 GTP => 2 PPI + C-DI-GMP
1152. RXN0-5364: CPD-381 + OXYGEN-MOLECULE => 2-KETOGLUTARATE + HYDROGEN-PEROXIDE
1153. RXN0-5390: WATER + CPD0-1158 => PROTON + CO-A + CPD0-1159
1154. RXN0-5398: PSEUDOURIDINE-5-P + WATER => URACIL + RIBOSE-5P
1155. RXN0-5405: 2 C6 <=> CPD-12231 + PROTON + UNDECAPRENYL-DIPHOSPHATE
1156. RXN0-5408: WATER + D-MYO-INOSITOL-1-MONOPHOSPHATE => MYO-INOSITOL + Pi
1157. RXN0-5409: WATER + CPD0-888 <=> CPD0-1189 + FORMATE
1158. RXN0-5462: WATER + GTP => GDP + PROTON + Pi
1159. RXN0-6259: 3 Menaquinones + PROTOPORPHYRINOGEN <=> 3 Menaquinols + PROTOPORPHYRIN_IX
1160. RXN0-6277: Red-Thioredoxin + CPD-722 => WATER + Ox-Thioredoxin + BIOTIN
1161. RXN0-6369: NITRATE + Ubiquinols <=> WATER + NITRITE + Ubiquinones
1162. RXN0-6373: GLC + Ubiquinones <=> GLC-D-LACTONE + Ubiquinols
1163. RXN0-6382: WATER + ITP => IMP + PROTON + PPI
1164. RXN0-6427: GDP-TP + WATER => PROTON + GTP + PPI
1165. RXN0-6491: Ubiquinones + DI-H-OROTATE => OROTATE + Ubiquinols
1166. RXN0-6510: CPD0-2362 <=> CPD0-2363
1167. RXN0-6512: CPD0-2364 + CO-A => CPD0-2365 + ACETYL-COA
1168. RXN0-6513: WATER + CPD0-2365 => 3-HYDROXYADIPYL-COA
1169. RXN0-6565: DIHYDRO-THYMINE + NAD => NADH + PROTON + THYMINE
1170. RXN0-6734: CPD0-2480 => CPD0-2463 + CH4
1171. RXN0-6938: WATER + FERRIC-ENTEROBACTIN-COMPLEX => CPD0-2482 + PROTON
1172. RXN0-6948: MET + ACETYL-COA => PROTON + CPD0-2015 + CO-A
1173. RXN0-6973: FMNH2 + CPD-3744 + OXYGEN-MOLECULE => WATER + BUTANAL + 2 PROTON + SO3 + FMN
1174. RXN0-6994: WATER + CPD0-2499 => METOH + GLC-6-P
1175. RXN0-7001: WATER + DIACETYLCHITOBIOSE-6-PHOSPHATE <=> ACET + CPD0-2501
1176. RXN0-7008: PRO + Ubiquinones => PROTON + Ubiquinols + L-DELTA1-PYRROLINE_5-CARBOXYLATE
1177. RXN0-7020: 25-DIDEHYDRO-D-GLUCONATE + PROTON + NADPH => NADP + CPD-13059
1178. RXN0-7021: PROTON + NADPH + CPD-13059 => NADP + L-IDONATE
1179. RXN0-7024: NAD + CPD-1091 <=> NADH + PROTON + CPD-389
1180. RXN0-703: NADH + PROTON + CPD-334 => NAD + 3-KETO-L-GULONATE
1181. RXN0-704: ATP + 3-KETO-L-GULONATE <=> PROTON + CPD-2343 + ADP
1182. RXN0-705: PROTON + CPD-2343 <=> CARBON-DIOXIDE + L-XYLULOSE-5-P
1183. RXN0-7080: CTP + CPD-12377 => 5-HYDROXY-CTP + PROTON
1184. RXN0-722: UDP + Reduced-NrdH-Proteins => DUDP + WATER + Oxidized-NrdH-Proteins
1185. RXN0-723: Reduced-flavodoxins + CTP => WATER + Oxidized-flavodoxins + DCTP
1186. RXN0-724: UTP + Reduced-flavodoxins => WATER + DUTP + Oxidized-flavodoxins
1187. RXN0-742: ATP + HCO3 + 5-PHOSPHORIBOSYL-5-AMINOIMIDAZOLE => 2 PROTON + Pi + CPD0-181 + ADP
1188. RXN0-743: CPD0-181 <=> PHOSPHORIBOSYL-CARBOXY-AMINOIMIDAZOLE
1189. RXN0-745: Reduced-flavodoxins + ATP => WATER + Oxidized-flavodoxins + DATP
1190. RXN0-746: Reduced-flavodoxins + GTP => DGTP + WATER + Oxidized-flavodoxins
1191. RXN0-747: Reduced-NrdH-Proteins + ADP => WATER + DADP + Oxidized-NrdH-Proteins
1192. RXN0-748: GDP + Reduced-NrdH-Proteins => WATER + DGDP + Oxidized-NrdH-Proteins
1193. RXN0-882: PROTON + 2C-METH-D-ERYTHRITOL-CYCLODIPHOSPHATE + 2 Reduced-ferredoxins => WATER + HYDROXY-METHYL-BUTENYL-DIP + 2 Oxidized-ferredoxins
1194. RXN0-884-(NAD): NADH + HYDROXY-METHYL-BUTENYL-DIP + PROTON => CPD-4211 + WATER + NAD
1195. RXN0-884-(NADP): HYDROXY-METHYL-BUTENYL-DIP + PROTON + NADPH => NADP + CPD-4211 + WATER
1196. RXN0-901: WATER + NAD + XANTHINE <=> URATE + NADH + PROTON
1197. RXN1F-10: PROTON + NADPH + MONO-VINYL-PROTOCHLOROPHYLLIDE-A => NADP + CHLOROPHYLLIDE-A
1198. RXN1F-20: MG+2 + WATER + ATP + PROTOPORPHYRIN_IX => MG-PROTOPORPHYRIN + 3 PROTON + Pi + ADP
1199. RXN1F-72: PROTON + NADPH + DIVINYL-PROTOCHLOROPHYLLIDE-A => NADP + MONO-VINYL-PROTOCHLOROPHYLLIDE-A
1200. RXN1G-1435: CPD1G-768 + WATER => Pi + CPD1G-1344
1201. RXN1G-1436: WATER + CPD1G-771 => Pi + CPD1G-1345
1202. RXN1G-1437: WATER + CPD1G-772 => Pi + CPD1G-1346
1203. RXN1G-1438: WATER + CPD1G-773 => Pi + CPD1G-1353
1204. RXN1G-1439: WATER + CPD1G-774 => Pi + CPD1G-1354
1205. RXN3DJ-64: WATER + UDP-GLUCURONATE => UDP + PROTON + D-Glucopyranuronate
1206. RXN3O-102: S-ADENOSYLMETHIONINE + 2-HEXAPRENYL-3-METHYL-5-HYDROXY-6-METHOX => UBIQUINOL-30 + PROTON + ADENOSYL-HOMO-CYS
1207. RXN3O-4113: CPD3O-4151 + NAD => NADH + PROTON + HYDRPHENYLAC-CPD
1208. RXN66-1: ETOH + HYDROGEN-PEROXIDE => ACETALD + 2 WATER
1209. RXN66-3: ACETALD + WATER + NAD => NADH + ACET + 2 PROTON
1210. RXN66-478: NAD + PHYTOL => NADH + PROTON + CPD-14926
1211. RXN66-479: WATER + NAD + CPD-14926 => CPD-14927 + NADH + 2 PROTON
1212. RXN66-480: CPD-14927 + ATP + CO-A => CPD-14928 + AMP + PPI
1213. RXN66-484: PRISTANATE + ATP + CO-A => AMP + PPI + CPD-14675
1214. RXN66-526: WATER + GLC-6-P => GLC + Pi
1215. RXN66-532: GLC-1-P <=> GLC-6-P
1216. RXN66-545: 4-HYDROXY-L-PROLINE + ETR-Quinones <=> ETR-Quinols + PROTON + PYRROLINE-HYDROXY-CARBOXYLATE
1217. RXN66-555: ATP + CYS + 4-P-PANTOTHENATE => AMP + R-4-PHOSPHOPANTOTHENOYL-L-CYSTEINE + PROTON + PPI
1218. RXNI-2: 3-KETOBUTYRATE + SUC-COA <=> ACETOACETYL-COA + SUC
1219. RXNI-3: Menaquinones + MAL => OXALACETIC_ACID + Menaquinols
1220. RXNMETA-12671: WATER + CPD0-2363 <=> CPDMETA-13650
1221. RXNMETA-12672: NADP + WATER + CPDMETA-13650 <=> CPD0-2364 + 2 PROTON + NADPH
1222. RXNN-404: WATER + CPD-237 <=> AMMONIUM + INDOLE_ACETATE_AUXIN
1223. RXNQT-4191: WATER + THIAMINE-P => THIAMINE + Pi
1224. RXNQT-4366: WATER + CPD-6442 => CPD-110 + PROTON + METOH
1225. S-ADENMETSYN-RXN: WATER + ATP + MET <=> Pi + PPI + S-ADENOSYLMETHIONINE
1226. SAICARSYN-RXN: ATP + PHOSPHORIBOSYL-CARBOXY-AMINOIMIDAZOLE + L-ASPARTATE => P-RIBOSYL-4-SUCCCARB-AMINOIMIDAZOLE + PROTON + Pi + ADP
1227. SAMDECARB-RXN: PROTON + S-ADENOSYLMETHIONINE <=> CARBON-DIOXIDE + S-ADENOSYLMETHIONINAMINE
1228. SERINE--GLYOXYLATE-AMINOTRANSFERASE-RXN: SER + GLYOX <=> GLY + OH-PYR
1229. SERINE-O-ACETTRAN-RXN: SER + ACETYL-COA <=> ACETYLSERINE + CO-A
1230. SHIKIMATE-5-DEHYDROGENASE-RXN: 3-DEHYDRO-SHIKIMATE + PROTON + NADPH => NADP + SHIKIMATE
1231. SHIKIMATE-KINASE-RXN: SHIKIMATE + ATP <=> PROTON + SHIKIMATE-5P + ADP
1232. SIROHEME-FERROCHELAT-RXN: FE+2 + SIROHYDROCHLORIN <=> SIROHEME + 2 PROTON
1233. SO4_tx: x_SULFATE => SULFATE
1234. SORB6PDEHYDROG-RXN: NAD + D-SORBITOL-6-P <=> CPD-15709 + NADH + PROTON
1235. SPERMACTRAN-RXN: ACETYL-COA + SPERMIDINE => CPD-568 + PROTON + CO-A
1236. SPERMIDINESYN-RXN: PUTRESCINE + S-ADENOSYLMETHIONINAMINE <=> 5-METHYLTHIOADENOSINE + PROTON + SPERMIDINE
1237. SPONTPRO-RXN: WATER + PROTON + L-DELTA1-PYRROLINE_5-CARBOXYLATE <=> L-GLUTAMATE_GAMMA-SEMIALDEHYDE
1238. STERYL-SULFATASE-RXN: WATER + BETA-HYDROXYANDROST-5-EN-17-ONE-3-SULFAT => PROTON + SULFATE + 3-BETA-HYDROXYANDROST-5-EN-17-ONE
1239. SUCCARGDIHYDRO-RXN: 2 WATER + CPD-421 + 2 PROTON => CARBON-DIOXIDE + N2-SUCCINYLORNITHINE + 2 AMMONIUM
1240. SUCCCOASYN-RXN: Pi + SUC-COA + ADP => ATP + CO-A + SUC
1241. SUCCDIAMINOPIMDESUCC-RXN: WATER + N-SUCCINYLLL-2-6-DIAMINOPIMELATE <=> LL-DIAMINOPIMELATE + SUC
1242. SUCCGLUALDDEHYD-RXN: WATER + NAD + CPD-822 <=> NADH + 2 PROTON + N2-SUCCINYLGLUTAMATE
1243. SUCCGLUDESUCC-RXN: WATER + N2-SUCCINYLGLUTAMATE <=> GLT + SUC
1244. SUCCINATE-SEMIALDEHYDE-DEHYDROGENASE-RXN: WATER + NAD + SUCC-S-ALD => NADH + 2 PROTON + SUC
1245. SUCCINYLDIAMINOPIMTRANS-RXN: GLT + N-SUCCINYL-2-AMINO-6-KETOPIMELATE => 2-KETOGLUTARATE + N-SUCCINYLLL-2-6-DIAMINOPIMELATE
1246. SUCCORNTRANSAM-RXN: 2-KETOGLUTARATE + N2-SUCCINYLORNITHINE <=> GLT + CPD-822
1247. SUCCSEMIALDDEHYDROG-RXN: NADP + WATER + SUCC-S-ALD => 2 PROTON + NADPH + SUC
1248. SUCROSE-PHOSPHATASE-RXN: WATER + SUCROSE-6P => Pi + SUCROSE
1249. SUCROSE-PHOSPHATE-SYNTHASE-RXN: FRUCTOSE-6P + UDP-GLUCOSE <=> UDP + SUCROSE-6P + PROTON
1250. SUCROSE-PHOSPHORYLASE-RXN: Pi + SUCROSE <=> GLC-1-P + BETA-D-FRUCTOSE
1251. SUC_bp_tx: SUC => x_SUC
1252. SULFATE-ADENYLYLTRANS-RXN: ATP + PROTON + SULFATE <=> APS + PPI
1253. SULFFEOXIDO-RXN: CPD-11281 + 3 WATER + 4 FE+3 => 6 PROTON + 4 FE+2 + GLUTATHIONE + SO3
1254. SULFITE-DEHYDROGENASE-RXN: 2 Cytochromes-C-Oxidized + WATER + SO3 => 2 PROTON + SULFATE + 2 Cytochromes-C-Reduced
1255. SULFITE-OXIDASE-RXN: WATER + OXYGEN-MOLECULE + SO3 => HYDROGEN-PEROXIDE + SULFATE
1256. SULFITE-REDUCT-RXN: 5 PROTON + 3 NADPH + SO3 => 3 NADP + 3 WATER + HS
1257. SULFOCYS-RXN: ACETYLSERINE + S2O3 => ACET + PROTON + SULFO-CYSTEINE
1258. SULFUR-DIOXYGENASE-RXN: Elemental-Sulfur + GLUTATHIONE <=> CPD-11281
1259. SUPEROX-DISMUT-RXN: 2 PROTON + 2 SUPER-OXIDE => HYDROGEN-PEROXIDE + OXYGEN-MOLECULE
1260. Ser_AA_bm_tx: SER => x_SER
1261. Spermidine_bm_tx: SPERMIDINE => x_SPERMIDINE
1262. Starch_bm_tx: Starch => x_Starch
1263. SucCoA_bm_tx: SUC-COA => x_SucCoA
1264. Succ_DH: SUC + Ubiquinones => Ubiquinols + FUM
1265. TAGAALDOL-RXN: TAGATOSE-1-6-DIPHOSPHATE <=> GAP + DIHYDROXY-ACETONE-PHOSPHATE
1266. TAGAKIN-RXN: TAGATOSE-6-PHOSPHATE + ATP <=> PROTON + TAGATOSE-1-6-DIPHOSPHATE + ADP
1267. TDPFUCACTRANS-RXN: TDP-D-FUCOSAMINE + ACETYL-COA <=> PROTON + TDP-FUC4NAC + CO-A
1268. TETHYDPICSUCC-RXN: WATER + DELTA1-PIPERIDEINE-2-6-DICARBOXYLATE + SUC-COA <=> N-SUCCINYL-2-AMINO-6-KETOPIMELATE + CO-A
1269. TETRAACYLDISACC4KIN-RXN: ATP + BISOHMYR-GLC <=> PROTON + LIPID-IV-A + ADP
1270. THI-P-KIN-RXN: ATP + THIAMINE-P <=> THIAMINE-PYROPHOSPHATE + ADP
1271. THI-P-SYN-RXN: THZ-P + PROTON + AMINO-HYDROXYMETHYL-METHYLPYRIMIDINE-PP => PPI + THIAMINE-P
1272. THIAMIN-PYROPHOSPHOKINASE-RXN: ATP + THIAMINE <=> AMP + THIAMINE-PYROPHOSPHATE + PROTON
1273. THIAZOLSYN3-RXN: THZ + ATP => THZ-P + PROTON + ADP
1274. THIKIN-RXN: ATP + THIAMINE => PROTON + THIAMINE-P + ADP
1275. THIOREDOXIN-REDUCT-NADPH-RXN: PROTON + NADPH + Ox-Thioredoxin => NADP + Red-Thioredoxin
1276. THIOSULFATE-SULFURTRANSFERASE-RXN: HCN + S2O3 <=> 2 PROTON + SO3 + HSCN
1277. THREDEHYD-RXN: THR => 2-OXOBUTANOATE + AMMONIUM
1278. THREODEHYD-RXN: NAD + THR => NADH + PROTON + AMINO-OXOBUT
1279. THREONINE-ALDOLASE-RXN: THR <=> ACETALD + GLY
1280. THREOSPON-RXN: PROTON + AMINO-OXOBUT => CARBON-DIOXIDE + AMINO-ACETONE
1281. THRESYN-RXN: O-PHOSPHO-L-HOMOSERINE + WATER <=> THR + Pi
1282. THYKI-RXN: THYMIDINE + ATP <=> PROTON + TMP + ADP
1283. THYM-PHOSPH-RXN: THYMIDINE + Pi <=> DEOXY-D-RIBOSE-1-PHOSPHATE + THYMINE
1284. THYMIDYLATESYN-RXN: METHYLENE-THF + DUMP => DIHYDROFOLATE + TMP
1285. TIGLYLCOA-HYDROXY-RXN: CPD-1083 + WATER => 2-METHYL-3-HYDROXY-BUTYRYL-COA
1286. TMAOREDUCT-RXN: TRIMENTHLAMINE-N-O + NADH + 2 PROTON => WATER + NAD + TRIMETHYLAMINE
1287. TRANSALDOL-RXN: GAP + D-SEDOHEPTULOSE-7-P <=> ERYTHROSE-4P + FRUCTOSE-6P
1288. TRE6PHYDRO-RXN: WATER + TREHALOSE-6P => GLC + GLC-6-P
1289. TREHALA-RXN: WATER + TREHALOSE => GLC + ALPHA-GLUCOSE
1290. TREHALOSE6PSYN-RXN: GLC-6-P + UDP-GLUCOSE <=> UDP + PROTON + TREHALOSE-6P
1291. TREHALOSEPHOSPHA-RXN: WATER + TREHALOSE-6P => Pi + TREHALOSE
1292. TRIOSEPISOMERIZATION-RXN: GAP <=> DIHYDROXY-ACETONE-PHOSPHATE
1293. TRYPSYN-RXN: SER + INDOLE-3-GLYCEROL-P => WATER + GAP + TRP
1294. TRYPTOPHAN-2-MONOOXYGENASE-RXN: OXYGEN-MOLECULE + TRP => WATER + CARBON-DIOXIDE + CPD-237
1295. TRYPTOPHAN-RXN: WATER + TRP => PYRUVATE + INDOLE + AMMONIUM
1296. TSA-REDUCT-RXN-(NADP): PROTON + NADPH + TARTRONATE-S-ALD => NADP + GLYCERATE
1297. TYROSINE-AMINOTRANSFERASE-RXN: GLT + P-HYDROXY-PHENYLPYRUVATE => 2-KETOGLUTARATE + TYR
1298. Thr_AA_bm_tx: THR => x_THR
1299. Trp_AA_bm_tx: TRP => x_TRP
1300. Tyr_AA_bm_tx: TYR => x_TYR
1301. UDP-GLUCURONATE-4-EPIMERASE-RXN: UDP-GLUCURONATE <=> UDP-D-GALACTURONATE
1302. UDP-Glucose_bm_tx: UDP-GLUCOSE => x_UDPglc
1303. UDP-NACMUR-ALA-LIG-RXN: L-ALPHA-ALANINE + ATP + UDP-N-ACETYLMURAMATE => PROTON + CPD0-1456 + Pi + ADP
1304. UDP-NACMURALA-GLU-LIG-RXN: ATP + CPD0-1456 + D-GLT => UDP-AA-GLUTAMATE + PROTON + Pi + ADP
1305. UDP-NACMURALGLDAPAALIG-RXN: D-ALA-D-ALA + UDP-AAGM-DIAMINOHEPTANEDIOATE + ATP => C1 + PROTON + Pi + ADP
1306. UDP-NACMURALGLDAPLIG-RXN: ATP + UDP-AA-GLUTAMATE + MESO-DIAMINOPIMELATE => UDP-AAGM-DIAMINOHEPTANEDIOATE + PROTON + Pi + ADP
1307. UDPACYLGLCNACDEACETYL-RXN: WATER + UDP-OHMYR-ACETYLGLUCOSAMINE <=> UDP-OHMYR-GLUCOSAMINE + ACET
1308. UDPGLCNACEPIM-RXN: UDP-N-ACETYL-D-GLUCOSAMINE <=> UDP-MANNAC
1309. UDPGLUCEPIM-RXN: UDP-GLUCOSE <=> UDP-GALACTOSE
1310. UDPKIN-RXN: UDP + ATP <=> UTP + ADP
1311. UDPMANACATRANS-RXN: ACETYL-D-GLUCOSAMINYLDIPHOSPHO-UNDECAPRE + UDP-MANNACA <=> UDP + PROTON + C55-PP-GLCNAC-MANNACA
1312. UDPMANNACADEHYDROG-RXN: WATER + 2 NAD + UDP-MANNAC <=> 2 NADH + 3 PROTON + UDP-MANNACA
1313. UDPNACETYLGLUCOSAMENOLPYRTRANS-RXN: UDP-N-ACETYL-D-GLUCOSAMINE + PHOSPHO-ENOL-PYRUVATE <=> UDP-ACETYL-CARBOXYVINYL-GLUCOSAMINE + Pi
1314. UDPNACETYLMURAMATEDEHYDROG-RXN: UDP-ACETYL-CARBOXYVINYL-GLUCOSAMINE + PROTON + NADPH => NADP + UDP-N-ACETYLMURAMATE
1315. UDPREDUCT-RXN: UDP + Red-Thioredoxin => DUDP + WATER + Ox-Thioredoxin
1316. UGD-RXN: WATER + 2 NAD + UDP-GLUCOSE <=> 2 NADH + 3 PROTON + UDP-GLUCURONATE
1317. UNDECAPRENYL-DIPHOSPHATASE-RXN: WATER + UNDECAPRENYL-DIPHOSPHATE => CPD-9646 + PROTON + Pi
1318. URA-PHOSPH-RXN: Pi + DEOXYURIDINE <=> URACIL + DEOXY-D-RIBOSE-1-PHOSPHATE
1319. URACIL-PRIBOSYLTRANS-RXN: URACIL + PRPP => UMP + PPI
1320. UREIDOGLYCOLATE-LYASE-RXN: CPD-1091 <=> UREA + GLYOX
1321. URIDINEKIN-RXN: ATP + URIDINE <=> PROTON + UMP + ADP
1322. URKI-RXN: GTP + URIDINE => GDP + PROTON + UMP
1323. UROGENDECARBOX-RXN: 4 PROTON + UROPORPHYRINOGEN-III <=> COPROPORPHYRINOGEN_III + 4 CARBON-DIOXIDE
1324. UROGENIIISYN-RXN: HYDROXYMETHYLBILANE <=> WATER + UROPORPHYRINOGEN-III
1325. UROPORIIIMETHYLTRANSA-RXN: UROPORPHYRINOGEN-III + S-ADENOSYLMETHIONINE => CPD-9038 + PROTON + ADENOSYL-HOMO-CYS
1326. URPHOS-RXN: Pi + URIDINE <=> RIBOSE-1P + URACIL
1327. URUR-RXN: WATER + CPD0-2298 <=> AMMONIUM + CPD-1091
1328. UTP_bm_tx: UTP => x_UTP
1329. VALINE-PYRUVATE-AMINOTRANSFER-RXN: PYRUVATE + VAL <=> 2-KETO-ISOVALERATE + L-ALPHA-ALANINE
1330. Val_AA_bm_tx: VAL => x_VAL
1331. XANPRIBOSYLTRAN-RXN: PRPP + XANTHINE => XANTHOSINE-5-PHOSPHATE + PPI
1332. XANTHOSINEPHOSPHORY-RXN: Pi + XANTHOSINE => RIBOSE-1P + XANTHINE
1333. XMPXAN-RXN: WATER + XANTHOSINE-5-PHOSPHATE => Pi + XANTHOSINE
1334. XYLISOM-RXN: XYLOSE <=> D-XYLULOSE
1335. XYLULOKIN-RXN: ATP + D-XYLULOSE <=> XYLULOSE-5-PHOSPHATE + PROTON + ADP
1336. Xanthine_bm_tx: XANTHINE => x_XANTHINE
1337. Xanthosine_bm_tx: XANTHOSINE => x_XANTHOSINE
1338. YIAE1-RXN: 25-DIDEHYDRO-D-GLUCONATE + PROTON + NADPH => NADP + 5-DEHYDROGLUCONATE
1339. dATP_bm_tx: DATP => x_dATP
1340. dCTP_bm_tx: DCTP => x_dCTP
1341. dGTP_bm_tx: DGTP => x_dGTP
1342. dTTP_bm_tx: TTP => x_dTTP
1343. mATPSynth-RXN: ATP => mATP
1344. mATP_bm_tx: mATP => x_mATP
1345. mATP_tx: x_mATP => mATP
1346. mATPase-RXN: mATP => ATP
1347. ppGpp_bp_tx: GUANOSINE-5DP-3DP => x_ppGpp

This is MODEL2507240001 (BioModels MODEL2507240001). (part 5 of 5)